Organism: Mus musculus
Source: PhosphoSitePlus regulatory sites

Modified sites with a known effect (4):
- T494 phosphorylation: AGITRKKtFKEVANA | function: enzymatic activity, inhibited; intracellular localization | PMID 33221570; 34222255
- Y656 phosphorylation: FGLGSRAyPHFCAFA | domain Flavodoxin_1 | function: molecular association, regulation | protein binding: HSP90A (disrupted); PKM (disrupted); Calmodulin (disrupted) | note: preserves Nitric Oxide bioavailability, inhibits s-nitrosation of PKM2 | PMID 31328803
- S1176 phosphorylation: TSRIRTQsFSLQERQ | function: activity, induced; molecular association, regulation; enzymatic activity, induced | process: apoptosis, inhibited; transcription, altered; signaling pathway regulation | protein binding: HSP90A (induced); CTNNB1 (induced) | note: regulates the TNF and IFN pathways; BVR S-nitrosylation | PMID 16081872; 21540184; 22042868; 24251665; 33770326; 34222255; 35017029; 35331293; 38034389
- S1178 phosphorylation: RIRTQSFsLQERQLR | function: intracellular localization | note: S1177 appears in cell membranes and perinuclear golgi and significant difference of protein expression between the LC and GC regions of aorta ascending archplate. | PMID 17982133

Protein: Nos3 (nitric oxide synthase 3, endothelial cell)
Protein type: Amino Acid Metabolism - arginine and proline; EC 1.14.13.39; Oxidoreductase
UniProt: P70313
